Adenosylcobalamin biosynthesis in Shewanella baltica (strain OS195)

Class: Cofactor biosynthesis

Sub-pathway: adenosylcobalamin from cob(II)yrinate a,c-diamide
Step 7 of 7: Adenosylcobinamide-GDP ribazoletransferase, gene cobS (Sbal195_1012), UniProt A9L3D9, EC 2.7.8.26
  alpha-ribazole + adenosylcob(III)inamide-GDP = adenosylcob(III)alamin + GMP + H(+) [RHEA:16049]
  alpha-ribazole 5'-phosphate + adenosylcob(III)inamide-GDP = adenosylcob(III)alamin 5'-phosphate + GMP + H(+) [RHEA:23560]
  Cofactors: Mg(2+)
  Location: Cell inner membrane; Multi-pass membrane protein
  Function: Joins adenosylcobinamide-GDP and alpha-ribazole to generate adenosylcobalamin (Ado-cobalamin). Also synthesizes adenosylcobalamin 5'-phosphate from adenosylcobinamide-GDP and alpha-ribazole 5'-phosphate.
  Evidence for the pathway: by sequence model
